a 1,2-diacyl-sn-glycero-3-phospho-(1'-sn-glycerol)(in) = a 1,2-diacyl-sn-glycero-3-phospho-(1'-sn-glycerol)(out)
Rhea reaction RHEA:39743

Left side:
- a 1,2-diacyl-sn-glycero-3-phospho-(1'-sn-glycerol) [1,2-diacyl-sn-glycero-3-phospho-(1'-sn-glycerol)(1−)] (inside): CHEBI:64716; formula C8H12O10PR2, charge -1; SMILES *C(=O)OC[C@H](COP(=O)([O-])OC[C@@H](O)CO)OC(*)=O
Right side:
- a 1,2-diacyl-sn-glycero-3-phospho-(1'-sn-glycerol) [1,2-diacyl-sn-glycero-3-phospho-(1'-sn-glycerol)(1−)] (outside): CHEBI:64716; formula C8H12O10PR2, charge -1; SMILES *C(=O)OC[C@H](COP(=O)([O-])OC[C@@H](O)CO)OC(*)=O
Reaction SMILES (left to right): *C(=O)OC[C@H](COP(=O)([O-])OC[C@@H](O)CO)OC(*)=O>>*C(=O)OC[C@H](COP(=O)([O-])OC[C@@H](O)CO)OC(*)=O
Status: approved, transport across a membrane, chemically balanced.
Cross-references: Reactome R-HSA-1483218.2
General form of 1 reaction(s):
- 1,2-di-(9Z-octadecenoyl)-sn-glycero-3-phospho-(1'-sn-glycerol)(in) = 1,2-di-(9Z-octadecenoyl)-sn-glycero-3-phospho-(1'-sn-glycerol)(out) (RHEA:85443)

Enzymes curated in Swiss-Prot (9 proteins, 4 organisms):
- Homo sapiens (Human): PLTP, Phospholipid transfer protein (P55058; physiological direction left-to-right; experimental; PMID:9132017); VAT1, NADPH-dependent quinone oxidoreductase VAT1 (Q99536; experimental; PMID:32005660); PLSCR3, Phospholipid scramblase 3 (Q9NRY6; physiological direction left-to-right; experimental; PMID:29337693)
- Danio rerio (Zebrafish) (Brachydanio rerio): vat1, NADPH-dependent quinone oxidoreductase VAT1 (Q8JFV8; by similarity)
- Mus musculus (Mouse): Pltp, Phospholipid transfer protein (P55065; physiological direction left-to-right; by similarity); Vat1, NADPH-dependent quinone oxidoreductase VAT1 (Q62465; by similarity); Plscr3, Phospholipid scramblase 3 (Q9JIZ9; physiological direction left-to-right; by similarity)
- Rattus norvegicus (Rat): Vat1, NADPH-dependent quinone oxidoreductase VAT1 (Q3MIE4; by similarity); Plscr3, Phospholipid scramblase 3 (Q6QBQ4; physiological direction left-to-right; by similarity)

Literature: PMID:32005660, PMID:9132017
